Curated chemical-gene interactions, Comparative Toxicogenomics Database
Organism: organism not stated

The compound results in decreased activity of protein:
- GHSR (PMID 26529667)

Compound: GHRP-6, Lys(3)- (MeSH C520836)
